MNXR154310: Acyl-CoA: diacylglycerol acyltransferase (18:1(9Z)/16:1(9Z)/18:1(9Z))

Reaction: Triacylglycerol (18:1(9Z)/16:1(9Z)/18:1(9Z)) + CoA = (9Z)-octadecenoyl-CoA + 1,2-Diacyl-sn-glycerol (1-(9Z)-octadecenoyl,2-(9Z)-hexadecenoyl, 18:1(9Z)/16:1(9Z))
Not balanced or not checked.
Compounds:
- Triacylglycerol (18:1(9Z)/16:1(9Z)/18:1(9Z)) (MNXM1094217; biggM:tag1819Z1619Z1819Z)
- CoA (MNXM727276; chebi:57287), C21H32N7O16P3S, charge -4, SMILES CC(C)(COP(=O)([O-])OP(=O)([O-])OC[C@H]1O[C@@H](N2C=NC3=C2N=CN=C3N)[C@H](O)[C@@H]1OP(=O)([O-])[O-])[C@@H](O)C(=O)NCCC(=O)NCCS
- (9Z)-octadecenoyl-CoA (MNXM1364155; chebi:57387), C39H64N7O17P3S, charge -4, SMILES CCCCCCCC/C=C\CCCCCCCC(=O)SCCNC(=O)CCNC(=O)[C@H](O)C(C)(C)COP(=O)([O-])OP(=O)([O-])OC[C@H]1O[C@@H](N2C=NC3=C2N=CN=C3N)[C@H](O)[C@@H]1OP(=O)([O-])[O-]
- 1,2-Diacyl-sn-glycerol (1-(9Z)-octadecenoyl,2-(9Z)-hexadecenoyl, 18:1(9Z)/16:1(9Z)) (MNXM147343; biggM:12dgr1819Z1619Z)

The same reaction in each source database:
- BiGG ACOADAGAT_OLE_HDE_OLE_c (Acyl-CoA: diacylglycerol acyltransferase (18:1(9Z)/16:1(9Z)/18:1(9Z))): Coenzyme A + Triacylglycerol (18:1(9Z)/16:1(9Z)/18:1(9Z)) = Octadecenoyl-CoA (n-C18:1CoA) + 1,2-Diacyl-sn-glycerol (1-(9Z)-octadecenoyl,2-(9Z)-hexadecenoyl, 18:1(9Z)/16:1(9Z))
